DHB-threonyl-Threonyl-Carrier-Proteins (cpd36894) in ModelSEED biochemistry

formula C25H37N4O13PR2S, charge 0; SMILES *[NH2+][C@@H](COP(=O)([O-])OCC(C)(C)[C@@H](O)C(=O)NCCC(=O)NCCSC(=O)[C@@H](NC(=O)c1cccc(O)c1O)[C@@H](C)O)C(*)=O

Synonyms: a 2,3-dihydroxybenzoyl-L-threonyl-[L-threonyl-carrier protein]

MetaCyc DHB-threonyl-Threonyl-Carrier-Proteins

Formed in:
- 2,3-dihydroxybenzoate-VibB + L-Threonyl-Threonyl-Carrier-Proteins <=> ACP + DHB-threonyl-Threonyl-Carrier-Proteins (rxn44083)
- H2O + DHB-methyloxazolinyl-BasB <=> DHB-threonyl-Threonyl-Carrier-Proteins (rxn46559)